Pathway figure: Visualization of the six BioPAX example files, provided in BioPAX 3.0 documentation
Paper: BiNoM 2.0, a Cytoscape plugin for accessing and analyzing pathways using standard systems biology formats. Eric Bonnet, et al. BMC Syst Biol. 2013;7:18-18. PMC3646686, Figure 1

Caption: Visualization of the six BioPAX example files, provided in BioPAX 3.0 documentation. The BioPAX 3.0 documentation available at http://biopax.org contains six simple examples of BioPAX 3.0 files that describe different aspects of biological network interactions (genetic interaction, short metabolic pathway, gene regulatory network, biochemical reaction, phosphorylation, protein interaction). Here we show how BiNoM visualizes these examples after their import. The BiNoM type of representation is indicated below the reaction type, in brackets (Reaction Network, Pathway Structure and Interaction Map). The graphical node and edge semantic is described in more details in the BiNoM manual.
